4-oxo-4-(pyridin-3-yl)butanoate (Homo sapiens): relations recorded in HumanCyc
The pairs below are inferred automatically from reactions and complexes. Any citations are for those, not for the pair itself.

4-oxo-4-(pyridin-3-yl)butanoate is produced from Oxoamide [PMID 13872096, 15734728].